Pathway figure: Targeted proteomic approach in prostatic tissue: a panel of potential biomarkers for cancer detection
Paper: Targeted proteomic approach in prostatic tissue: a panel of potential biomarkers for cancer detection. Donatella Aiello, et al. Oncoscience. 2016;3(7-8):220-241. PMC5043072, F3
Candidate Homo sapiens genes, from OCR of the figure and alias matching: ARHGAP21, TUBB, HTT, UBB, SRRM2, SYNE2, COL4A6, DTL, SP100, NR5A2, DMAP1, ZNF302, BCAR3, RTKN, NCOA1, CELSR3, RBL2, ETS1, TMOD3, INSIG1, YWHAZ, DES, HSP90B1, MYCN, PLEC, SIRPA, FOXD3, BRAF, MYH11, APC, RYR1, PECAM1, SPTB, PRLHR, MTOR, PRKACG, AGAP2, SMG1, TSC2, MAPKAP1, DVL2

Caption: The node and edge represent the proteins and their interactions, respectively, while the intensity of the node color indicates degree of up- (red) or down- (green) regulation.
